bile acid-CoA:amino acid N-acyltransferase
Rhea reaction RHEA:14001

Enzyme classification: EC 2.3.1.65, bile acid-CoA:amino acid N-acyltransferase
Equation: choloyl-CoA + glycine = glycocholate + CoA + H(+)
Left side:
- choloyl-CoA [choloyl-CoA(4−)]: CHEBI:57373; formula C45H70N7O20P3S, charge -4; SMILES C[C@H](CCC(=O)SCCNC(=O)CCNC(=O)[C@H](O)C(C)(C)COP(=O)([O-])OP(=O)([O-])OC[C@H]1O[C@@H](n2cnc3c(N)ncnc32)[C@H](O)[C@@H]1OP(=O)([O-])[O-])[C@H]1CC[C@H]2[C@@H]3[C@H](O)C[C@@H]4C[C@H](O)CC[C@]4(C)[C@H]3C[C@H](O)[C@]12C
- glycine [glycine zwitterion]: CHEBI:57305; formula C2H5NO2, charge 0; SMILES [NH3+]CC(=O)[O-]
Right side:
- glycocholate: CHEBI:29746; formula C26H42NO6, charge -1; SMILES C[C@H](CCC(=O)NCC(=O)[O-])[C@H]1CC[C@H]2[C@@H]3[C@H](O)C[C@@H]4C[C@H](O)CC[C@]4(C)[C@H]3C[C@H](O)[C@]12C
- CoA [coenzyme A(4−)]: CHEBI:57287; formula C21H32N7O16P3S, charge -4; SMILES CC(C)(COP(=O)([O-])OP(=O)([O-])OC[C@H]1O[C@@H](n2cnc3c(N)ncnc32)[C@H](O)[C@@H]1OP(=O)([O-])[O-])[C@@H](O)C(=O)NCCC(=O)NCCS
- H(+) [hydron]: CHEBI:15378; formula H, charge 1; SMILES [H+]
Reaction SMILES (left to right): [H][C@@]12C[C@H](O)CC[C@]1(C)[C@@]1([H])C[C@H](O)[C@@]3(C)[C@@]([H])(CC[C@]3([H])[C@]([H])(C)CCC(=O)SCCNC(=O)CCNC(=O)[C@H](O)C(C)(C)COP(=O)([O-])OP(=O)([O-])OC[C@H]3O[C@@H](N4C=NC5=C4N=CN=C5N)[C@H](O)[C@@H]3OP(=O)([O-])[O-])[C@]1([H])[C@H](O)C2.[NH3+]CC(=O)[O-]>>[H][C@@]12C[C@H](O)CC[C@]1(C)[C@@]1([H])C[C@H](O)[C@@]3(C)[C@@]([H])(CC[C@]3([H])[C@H](C)CCC(=O)NCC(=O)[O-])[C@]1([H])[C@H](O)C2.CC(C)(COP(=O)([O-])OP(=O)([O-])OC[C@H]1O[C@@H](N2C=NC3=C2N=CN=C3N)[C@H](O)[C@@H]1OP(=O)([O-])[O-])[C@@H](O)C(=O)NCCC(=O)NCCS.[H+]
Status: approved, chemically balanced.
Gene Ontology function: GO:0047963 glycine N-choloyltransferase activity
Cross-references: MetaCyc GLYCINE-N-CHOLOYLTRANSFERASE-RXN; Reactome R-HSA-192312.3; KEGG R03718
Specific form of: an acyl-CoA + glycine = an N-acylglycine + CoA + H(+) (RHEA:19869)

Enzymes curated in Swiss-Prot (3 proteins, 3 organisms):
- Homo sapiens (Human): BAAT, Bile acid-CoA:amino acid N-acyltransferase (Q14032; physiological direction left-to-right; experimental; PMID:12239217, PMID:12810727, PMID:2037576, PMID:8034703)
- Mus musculus (Mouse): Baat, Bile acid-CoA:amino acid N-acyltransferase (Q91X34; physiological direction left-to-right; experimental; PMID:9215542)
- Rattus norvegicus (Rat): Baat, Bile acid-CoA:amino acid N-acyltransferase (Q63276; physiological direction left-to-right; experimental; PMID:12951368, PMID:624713)

Literature: PMID:12454267, PMID:12951368, PMID:8034703, PMID:12810727
